Therapeutic Bioactive Compounds in Hepatocellular Carcinoma
Roles of Therapeutic Bioactive Compounds in Hepatocellular Carcinoma. Divya Jain, et al. Oxid Med Cell Longev. 2021;2021:9068850. PMC8572616, F4

Fibroblast growth factor signaling pathway. GBR: growth factor receptor-bound; SOS: Son of Sevenless; PLCγ: phospholipase C gamma; MAPK: mitogen-activated protein kinase; ERK1/2: extracellular signal-regulated kinase; PI3K: phospho-inositide-3-kinase; AKT: protein kinase B; mTOR: mammalian target of rapamycin; PKC-Ca2+: protein kinase C-Ca2+.
